Kinetic measurements of one enzymatic reaction
Treponema pallidum: beta-lactamase (EC 3.5.2.6), TP_0574 (P29723). Source: A novel beta-lactamase activity from a penicillin-binding protein of Treponema pallidum and why syphilis is still treatable with penicillin (PMID 14747460).
  - forward direction; rate law Michaelis-Menten; recombinant; pH 7.4, 22 °C; kcat 11.5 ± 0.6 s^-1, kcat/Km(6-alpha-(1-Hydroxyethyl)-penicillanate) 0.00035 ± 6e-05 M^-1 s^-1, concentration(unknown compound) 2e-08 M, concentration(6-alpha-(1-Hydroxyethyl)-penicillanate) 2e-06 to 5e-05 M, Km(6-alpha-(1-Hydroxyethyl)-penicillanate) 3.3e-06 ± 6e-07 M

Reaction: H2O + 6-alpha-(1-Hydroxyethyl)-penicillanate <-> Substituted beta-amino acid (SABIO-RK)